# Eng
Organism: Mus musculus
Protein name: Endoglin

Ligands in cell-cell communication lists:
Bmp2 (Bone morphogenetic protein 2): listed by Baccin 2020, Cain 2020, ConnectomeDB2025, LIANA mouse consensus, NicheNet v1, OmniPath ligrecextra, Skelly 2018, Yuzwa 2016; inferred from the human pair; predicted; Cytokine; secreted ligand; curators' verdict: correct; PMID 9872992
Bmp7 (Bone morphogenetic protein 7): listed by Baccin 2020, Cain 2020, ConnectomeDB2025, LIANA mouse consensus, NicheNet v1, OmniPath ligrecextra, Skelly 2018, Yuzwa 2016; inferred from the human pair; predicted; Cytokine; secreted ligand; curators' verdict: correct; PMID 9872992, 16189514
Tgfb1 (Transforming growth factor beta-1 proprotein): listed by Baccin 2020, Cain 2020, CellTalkDB, LIANA mouse consensus, NicheNet v1, OmniPath ligrecextra, Skelly 2018, Yuzwa 2016; predicted; Cytokine; secreted ligand; curators' verdict: correct; PMID 21602526, 9872992, 12015308, 8655583, 16189514
Bmp10 (Bone morphogenetic protein 10): listed by Baccin 2020, Cain 2020, CellTalkDB, ConnectomeDB2025, LIANA mouse consensus, OmniPath ligrecextra, Skelly 2018; inferred from the human pair; Cytokine; secreted ligand; curators' verdict: not expressed; PMID 21737454, 31540324
Inhba (Inhibin beta A chain): listed by Baccin 2020, Cain 2020, ConnectomeDB2025, LIANA mouse consensus, NicheNet v1, OmniPath ligrecextra, Skelly 2018; inferred from the human pair; predicted; Cytokine; secreted ligand; curators' verdict: correct; PMID 9872992, 16189514
Tgfb3 (Transforming growth factor beta-3 proprotein): listed by Baccin 2020, Cain 2020, CellTalkDB, ConnectomeDB2025, LIANA mouse consensus, NicheNet v1, Skelly 2018; inferred from the human pair; predicted; Cytokine; secreted ligand; curators' verdict: correct; PMID 24166734, 10187774, 9872992
Gdf2 (Growth/differentiation factor 2): listed by Baccin 2020, Cain 2020, ConnectomeDB2025, LIANA mouse consensus, OmniPath ligrecextra, Skelly 2018; inferred from the human pair; Cytokine; secreted ligand; curators' verdict: not expressed; PMID 17311849, 21737454, 28564608, 7068149, 31540324
Tgfb2 (Transforming growth factor beta-2 proprotein): listed by Baccin 2020, Cain 2020, LIANA mouse consensus, NicheNet v1, OmniPath ligrecextra, Skelly 2018; predicted; Cytokine; secreted ligand; curators' verdict: correct; PMID 12015308
Inhbe (Inhibin beta E chain): listed by Cain 2020, OmniPath ligrecextra, Skelly 2018
Lgals3 (Galectin-3): listed by ConnectomeDB2025, LIANA mouse consensus; inferred from the human pair; PMID 31540324
Sparc (SPARC): listed by ConnectomeDB2025, LIANA mouse consensus; PMID 21708981
Itgb1 (Integrin beta-1): listed by NicheNet v1; predicted
Q91YU7: listed by OmniPath ligrecextra; PMID 9872992
Scel (Sciellin): listed by LIANA mouse consensus